Glucocorticoid biosynthesis in Ovis aries (Sheep)

Class: Steroid biosynthesis

Member: Cytochrome P450 11B1, mitochondrial, gene CYP11B1, UniProt P51663, EC 1.14.15.4, 1.14.15.5
  a steroid + 2 reduced [adrenodoxin] + O2 + 2 H(+) => an 11beta-hydroxysteroid + 2 oxidized [adrenodoxin] + H2O [RHEA:15629]
  11-deoxycortisol + 2 reduced [adrenodoxin] + O2 + 2 H(+) => cortisol + 2 oxidized [adrenodoxin] + H2O [RHEA:46100]
  21-hydroxyprogesterone + 2 reduced [adrenodoxin] + O2 + 2 H(+) => corticosterone + 2 oxidized [adrenodoxin] + H2O [RHEA:46104]
  corticosterone + 2 reduced [adrenodoxin] + O2 + 2 H(+) => 18-hydroxycorticosterone + 2 oxidized [adrenodoxin] + H2O [RHEA:11872]
  18-hydroxycorticosterone + 2 reduced [adrenodoxin] + O2 + 2 H(+) => aldosterone + 2 oxidized [adrenodoxin] + 2 H2O [RHEA:50792]
  21-hydroxyprogesterone + 2 reduced [adrenodoxin] + O2 + 2 H(+) => 19-hydroxy-11-deoxycorticosterone + 2 oxidized [adrenodoxin] + H2O [RHEA:76155]
  19-hydroxy-11-deoxycorticosterone + 2 reduced [adrenodoxin] + O2 + 2 H(+) => 19-oxo-11-deoxycorticosterone + 2 oxidized [adrenodoxin] + 2 H2O [RHEA:76439]
  Cofactors: heme
  Location: Mitochondrion inner membrane; Peripheral membrane protein
  Function: A cytochrome P450 monooxygenase that catalyzes the biosynthesis of aldosterone and other adrenal corticoids. Differing from other species (such as human, rat and mice), it is able to catalyze three sequential oxidative reactions of 11-deoxycorticosterone (21-hydroxyprogesterone), namely 11-beta hydroxylation, followed by two successive oxidations at C18 yielding 18-hydroxy and then 18-oxo intermediates, and ending with the formation of aldosterone. Steroid 11beta, 18- and 19-hydroxylase. Mechanistically, uses molecular oxygen inserting one oxygen atom into a substrate and reducing the second into a water molecule. Two electrons are provided by NADPH via a two-protein mitochondrial transfer system comprising flavoprotein FDXR (adrenodoxin/ferredoxin reductase) and nonheme iron-sulfur protein FDX1 or FDX2 (adrenodoxin/ferredoxin).
  Evidence for the pathway: by similarity
Member: Steroid 17-alpha-hydroxylase/17,20 lyase, gene CYP17A1, UniProt Q29497, EC 1.14.14.19, 1.14.14.32
  a C21-steroid + reduced [NADPH--hemoprotein reductase] + O2 => a 17alpha-hydroxy-C21-steroid + oxidized [NADPH--hemoprotein reductase] + H2O + H(+) [RHEA:65760]
  progesterone + reduced [NADPH--hemoprotein reductase] + O2 => 17alpha-hydroxyprogesterone + oxidized [NADPH--hemoprotein reductase] + H2O + H(+) [RHEA:46308]
  pregnenolone + reduced [NADPH--hemoprotein reductase] + O2 => 17alpha-hydroxypregnenolone + oxidized [NADPH--hemoprotein reductase] + H2O + H(+) [RHEA:50236]
  17alpha-hydroxyprogesterone + reduced [NADPH--hemoprotein reductase] + O2 => androst-4-ene-3,17-dione + acetate + oxidized [NADPH--hemoprotein reductase] + H2O + 2 H(+) [RHEA:14753]
  17alpha-hydroxyprogesterone + reduced [NADPH--hemoprotein reductase] + O2 => 16alpha,17alpha-dihydroxyprogesterone + oxidized [NADPH--hemoprotein reductase] + H2O + H(+) [RHEA:53216]
  16alpha,17alpha-dihydroxyprogesterone + reduced [NADPH--hemoprotein reductase] + O2 => 6beta,16alpha,17alpha-trihydroxyprogesterone + oxidized [NADPH--hemoprotein reductase] + H2O + H(+) [RHEA:53220]
  17alpha-hydroxypregnenolone + reduced [NADPH--hemoprotein reductase] + O2 => 3beta-hydroxyandrost-5-en-17-one + acetate + oxidized [NADPH--hemoprotein reductase] + H2O + 2 H(+) [RHEA:50244]
  16alpha,17alpha-dihydroxypregnenolone + reduced [NADPH--hemoprotein reductase] + O2 => 3beta,16alpha-dihydroxy-androst-5-en-17-one + acetate + oxidized [NADPH--hemoprotein reductase] + H2O + 2 H(+) [RHEA:53224]
  3beta-hydroxyandrost-5-en-17-one + reduced [NADPH--hemoprotein reductase] + O2 => 3beta,16alpha-dihydroxy-androst-5-en-17-one + oxidized [NADPH--hemoprotein reductase] + H2O + H(+) [RHEA:47220]
  androst-4-ene-3,17-dione + reduced [NADPH--hemoprotein reductase] + O2 => 16alpha-hydroxyandrost-4-ene-3,17-dione + oxidized [NADPH--hemoprotein reductase] + H2O + H(+) [RHEA:53228]
  Cofactors: heme
  Regulation: Regulated predominantly by intracellular cAMP levels. The 17,20-lyase activity is stimulated by cytochrome b5, which acts as an allosteric effector increasing the Vmax of the lyase activity.
  Location: Endoplasmic reticulum membrane. Microsome membrane
  Evidence for the pathway: by similarity
